Regulon: MdeR regulon
Species: Colwellia psychrerythraea 34H
Database: RegPrecise 3
Biological process: Methionine metabolism
Regulator family: TyrR
Regulator locus tag: CPS_1706
Regulog: MdeR - Alteromonadales
Regulator type: Transcription factor
Regulation mode: activator (repressor)
Size: 2 genes in 2 operons
Method: comparative genomics reconstruction; positions are relative to the first gene's start codon

Regulated operons:
Operon mdeA
  Site: TTGTAATTATTTTAGTACAA at -277 (score 6.1)
  mdeA (CPS_1705): Methionine gamma-lyase (EC 4.4.1.11)
Operon mdeR
  Sites: TTGTACTAAAATAATTACAA at -153 (score 6.1); TTGTACTAATTTTATTACTG at -62 (score 5.7); GTGTAATATTTGTAGTACAC at -43 (score 4.6)
  mdeR (CPS_1706): Methionine degradation transcriptional activator, TyrR family
